Fructose-bisphosphate aldolase A (ALDOA, UniProt P04075)

Organism: Homo sapiens
EC: 4.1.2.13
Copies in the complex: 4

Function:
Plays a key role in glycolysis and gluconeogenesis. In addition, may also function as scaffolding protein (By similarity).

Reactions catalysed:
Fructose 1,6-bisphosphate <=> Dihydroxyacetone phosphate + D-Glyceraldehyde 3-phosphate
Fructose 1-phosphate <=> Dihydroxyacetone phosphate + Glyceraldehyde
Fructose 1,6-bisphosphate => D-Glyceraldehyde 3-phosphate + Dihydroxyacetone phosphate